Organism: Homo sapiens
Source: OmniPath curated transcription factor targets

Targets, with the resources that list them (1):
- ITGA5 (integrin subunit alpha 5): SIGNOR; PMID 22469980

Transcription factor: DIDO1 (death inducer-obliterator 1)
